Relations of Homo sapiens ST6GALNAC1 in Comparative Toxicogenomics Database, through Pathway Commons
Gene-to-gene relations here were derived automatically, often by joining two papers through a shared chemical. They need not mean that one gene acts on the other.

ST6GALNAC1 has its expression controlled by NOG [PMID 27188386]; TGFB1 [PMID 30165855].
ST6GALNAC1 is affected by 17beta-estradiol [PMID 20660070, 30165855]; 17beta-hydroxy-5alpha-androstan-3-one [PMID 29581250]; N(alpha)-methyl-L-tryptophan [PMID 31054353]; acrolein [PMID 32699268]; aflatoxin B1 [PMID 27153756, 30157460]; all-trans-retinoic acid [PMID 23830798]; alpha-pinene [PMID 32699268]; benzo[a]pyrene [PMID 27901495, 30157460]; calcitriol [PMID 21592394]; dorsomorphin [PMID 27188386]; enzalutamide [PMID 29581250]; lead(0) [PMID 19921347]; ozone [PMID 32699268]; p-chloromercuribenzoic acid [PMID 27188386]; phenylmercury acetate [PMID 26272509, 27188386]; poly(ethylene glycol) [PMID 24888373]; progesterone [PMID 20660070]; propanal [PMID 26079696]; silicon dioxide [PMID 25895662]; testosterone [PMID 21592394]; triclosan [PMID 30510588]; volatile organic compound [PMID 32699268]; zoledronic acid [PMID 24714768].